MAP kinase signalling pathways
Molecular responses to hypoxia in tumor cells. Manfred Kunz, et al. Mol Cancer. 2003;2:23-23. PMC155638, F1

MAP kinase signalling pathways. Major pathways that transfer extracellular signals to the nucleus are the MAP kinase signalling pathways. The extracellular stimuli may be heterogeneous, deriving from exposure of cells to growth factors, phorbol esters, cytokines, or cellular stresses, such as osmotic shock and γ-irradiation. In principal, the Ras-Raf-MEK-ERK pathway transduces mitogenic signals involved in cellular proliferation or differentiation. The JNK/SAPK and p38 pathways regulate the cellular inflammatory or stress response. There are interactions between both pathways on MAPK kinase kinase (MAPKKK) levels immediately upstream of MEK (not indicated in the presented scheme). The downstream targets of the MAP kinase signalling pathways are the MAP kinases, ERK, JNK/SAPK and p38, which directly or indirectly interfere with transcription factors, such as Elk-1, ATF2 or cJun for activation of gene transcription. Upstream signalling components include the family of Rho GTPases such as Rho, Rac and Cdc42 which interfere with MAPKKK. Cellular stresses such as hypoxia may activate JNK/SAPK and p38 pathways which exert influence on cJun and ATF-2 activation.

Candidate Homo sapiens genes, from OCR of the figure and alias matching: CDC42, RHO, ATF2, ELK1, ETS2, ETS1, MEF2C
Candidate Mus musculus genes, from OCR of the figure and alias matching: Cdc42, Rho, ras, Atf2, Ets2, Ets1, Mef2c
